A biochemical reaction

Equation
Indole-3-carboxylate <=> Indole + CO2

Compounds
  CO2 (C00011, CO2)
  Indole (C00463, C8H7N)
  Indole-3-carboxylate (C19837, C9H7NO2)

Substrate-product pairs
  Indole / Indole-3-carboxylate (RC00390)

Name of this reaction: indole-3-carboxylate carboxy-lyase
KEGG reaction R09488

Enzymes
  indole-3-carboxylate decarboxylase (EC 4.1.1.92)

Cross-references
  RHEA: 31018
